Thymic Factor, Circulating
Homo sapiens, Comparative Toxicogenomics Database, MeSH D013935

Interactions in context:
- [Thymic Factor, Circulating co-treated with Zinc] results in increased phosphorylation of HSP27 protein (PMID 12639846)
